Histone lysine demethylase PHF8 (gene PHF8, UniProt Q9UPP1, HMDBP11880, locus Xp11.22); also called PHD finger protein 8

Organism: Homo sapiens
EC: 1.14.11.-, 1.14.11.65
Specific function: Histone lysine demethylase with selectivity for the di- and monomethyl states that plays a key role cell cycle progression, rDNA transcription and brain development. Demethylates mono- and dimethylated histone H3 'Lys-9' residue (H3K9Me1 and H3K9Me2), dimethylated H3 'Lys-27' (H3K27Me2) and monomethylated histone H4 'Lys-20' residue (H4K20Me1). Acts as a transcription activator as H3K9Me1, H3K9Me2, H3K27Me2 and H4K20Me1 are epigenetic repressive marks. Involved in cell cycle progression by being required to control G1-S transition. Acts as a coactivator of rDNA transcription, by activating polymerase I (pol I) mediated transcription of rRNA genes. Required for brain development, probably by regulating expression of neuron-specific genes. Only has activity toward H4K20Me1 when nucleosome is used as a substrate and when not histone octamer is used as substrate. May also have weak activity toward dimethylated H3 'Lys-36' (H3K36Me2), however, the relevance of this result remains unsure in vivo. Specifically binds trimethylated 'Lys-4' of histone H3 (H3K4me3), affecting histone demethylase specificity: has weak activity toward H3K9Me2 in absence of H3K4me3, while it has high activity toward H3K9me2 when binding H3K4me3.

Reactions:
Protein N(6),N(6)-dimethyl-L-lysine + Oxoglutaric acid + Oxygen = protein N(6)-methyl-L-lysine + Succinic acid + Formaldehyde + CO(2) (experimental data)
Protein N(6)-methyl-L-lysine + Oxoglutaric acid + Oxygen = protein L-lysine + Succinic acid + Formaldehyde + CO(2) (experimental data)

Associated metabolites:
Oxoglutaric acid; Oxygen; Succinic acid; Formaldehyde

Gene Ontology:
Biological process: negative regulation of chromatin silencing at rDNA; positive regulation of transcription from RNA polymerase I promoter; G1/S transition of mitotic cell cycle; brain development; transcription, DNA-dependent
Cellular component: nucleolus
Molecular function: histone demethylase activity (H3-K27 specific); histone demethylase activity (H3-K9 specific); histone demethylase activity (H4-K20 specific); histone demethylase activity (H3-K36 specific); methylated histone residue binding; chromatin binding; oxidoreductase activity, acting on single donors with incorporation of molecular oxygen, incorporation of two atoms of oxygen; iron ion binding; zinc ion binding